Transcriptome Differences in Normal Human Bronchial Epithelial Cells in Response to Influenza A pdmH1N1 or H7N9 Virus Infection
Transcriptome Differences in Normal Human Bronchial Epithelial Cells in Response to Influenza A pdmH1N1 or H7N9 Virus Infection. Tzu-Hsuan Hsieh, et al. Cells. 2022 Mar;11(5):781. PMC8909308, F5

Genes associated with the apoptosis signaling canonical pathway (bold circle). IPA pathway analysis identified pathways that were differentially expressed between pdmH1N1- and H7N9-infected NHBE cells. DEGs associated with the apoptosis signaling canonical pathway appear in color. The color intensity indicates the degree of upregulation (red) or downregulation (green) relative to mock-infected NHBE cells. Solid lines represent direct interactions and dashed lines show indirect interactions.

Candidate Homo sapiens genes, from OCR of the figure and alias matching: BAX, DIABLO, ENDOG, BAD, TRA, CYCS, BOK
